3-((2,4-dimethylpyrrol-5-yl)methylidenyl)-2-indolinone
organism not stated, Comparative Toxicogenomics Database, MeSH C549241

3-((2,4-dimethylpyrrol-5-yl)methylidenyl)-2-indolinone results in decreased activity of protein:
- KDR (PMID 20171196)
